Reaction: Dihydrokaempferol <=> Maesopsin
KEGG reaction R13084

Equation:
Dihydrokaempferol <=> Maesopsin

Compounds:
Dihydrokaempferol (C00974, C15H12O6)
Maesopsin (C22553, C15H12O6)

Substrate-product pairs:
Dihydrokaempferol / Maesopsin (RC03580)

Pathways:
Degradation of flavonoids (map00946)
Metabolic pathways (map01100)

Orthologs:
chalcone isomerase (chi, K26177)

Comment:
chalcone isomerase

References:
Braune A et al. Chalcone Isomerase from Eubacterium ramulus Catalyzes the Ring Contraction of Flavanonols. J Bacteriol 198:2965-2974 (2016) PMID:27551015
Yang G et al. Discovery of an ene-reductase for initiating flavone and flavonol catabolism in gut bacteria. Nat Commun 12:790 (2021) PMID:33542233
